Enzyme: Transferred to 2.3.1.266 and 2.3.1.267
EC 2.3.1.128
Class: Transferases > Acyltransferases > Transferring groups other than aminoacyl groups

[Comment]
* Transferred entry: ribosomal-protein-alanine N-acetyltransferase, now classified as EC 2.3.1.266, [ribosomal protein S18]-alanine N-acetyltransferase, and EC 2.3.1.267, [ribosomal protein S5]-alanine N-acetyltransferase.

[History]
* EC 2.3.1.128 created 1990, deleted 2018
